Pathway: glycerophospholipid metabolism
Organism: Streptococcus pneumoniae (strain ATCC 700669 / Spain 23F-1)

Class: Membrane lipid metabolism

Member: Glycerol-3-phosphate dehydrogenase [NAD(P)+], gene gpsA (SPN23F21160), UniProt B8ZPL4, EC 1.1.1.94
  dihydroxyacetone phosphate + NADH + H(+) => sn-glycerol 3-phosphate + NAD(+) [RHEA:11092]
  dihydroxyacetone phosphate + NADPH + H(+) => sn-glycerol 3-phosphate + NADP(+) [RHEA:11096]
  Location: Cytoplasm
  Evidence for the pathway: by sequence model
